Pathway figure: Chitosan-mediated cGAS-STING and inflammasome activation, and the promotion of Th1 responses
Paper: Drug delivery carriers with therapeutic functions. Shuting S. Cai, et al. Adv Drug Deliv Rev. ;176:113884-113884. PMC8440421, F5
Automatic matches of the figure's words to Homo sapiens gene names (unchecked): CGAS, TBK1, IRF3, IFNG, NLRP3, IL1B
Automatic matches of the figure's words to Mus musculus gene names (unchecked): Cgas, Tbk1, Irf3, Ifng, Nlrp3

Caption: Chitosan receptor binding and charged-based interactions with host cell triggers the cGAS-STING pathway and the NLRP3 inflammasome. cGAS-STING pathway induced by CS may further lead to the activation of IRF3 and NF-κB, inducing the transcription of genes encoding type I IFNs and proinflammatory cytokines. (Created with BioRender.)
